# eupatolide synthase
EC 1.14.14.169
Class: Oxidoreductases > Acting on paired donors, with incorporation or reduction of molecular oxygen > With reduced flavin or flavoprotein as one donor, and incorporation of one atom of oxygen into the other donor
Systematic name: 8beta-hydroxygermacra-1(10),4,11(13)-trien-12-oate,[reduced NADPH---hemoprotein reductase]:oxygen oxidoreductase (6alpha-hydroxylating)
Also called: CYP71DD6; HaES

Reaction:
8beta-hydroxygermacra-1(10),4,11(13)-trien-12-oate + [reduced NADPH---hemoprotein reductase] + O2 = eupatolide + [oxidized NADPH---hemoprotein reductase] + 2 H2O (overall reaction)
(1a) 8beta-hydroxygermacra-1(10),4,11(13)-trien-12-oate + [reduced NADPH---hemoprotein reductase] + O2 = 6alpha,8beta-dihydroxygermacra-1(10),4,11(13)-trien-12-oate + [oxidized NADPH---hemoprotein reductase] + H2O
(1b) 6alpha,8beta-dihydroxygermacra-1(10),4,11(13)-trien-12-oate = eupatolide + H2O (spontaneous)

Reactions in KEGG:
8beta-Hydroxygermacrene A acid + [Reduced NADPH---hemoprotein reductase] + Oxygen <=> Eupatolide + [Oxidized NADPH---hemoprotein reductase] + 2 H2O (R12270)
8beta-Hydroxygermacrene A acid + [Reduced NADPH---hemoprotein reductase] + Oxygen <=> 6alpha,8beta-Dihydroxygermacra-1(10),4,11(13)-trien-12-oate + [Oxidized NADPH---hemoprotein reductase] + H2O (R12267)
6alpha,8beta-Dihydroxygermacra-1(10),4,11(13)-trien-12-oate <=> Eupatolide + H2O (R12268)

Substrates:
8beta-hydroxygermacra-1(10),4,11(13)-trien-12-oate; [reduced NADPH---hemoprotein reductase]; O2; 6alpha,8beta-dihydroxygermacra-1(10),4,11(13)-trien-12-oate

Products:
eupatolide; [oxidized NADPH---hemoprotein reductase]; H2O; 6alpha,8beta-dihydroxygermacra-1(10),4,11(13)-trien-12-oate

Comment:
A cytochrome P-450 (heme-thiolate) protein from the plant Helianthus annuus (common sunflower).

Orthologs:
eupatolide synthase (CYP71DD6, K23178)

History:
EC 1.14.14.169 created 2018

References:
Frey M et al. Biosynthesis of Eupatolide-A Metabolic Route for Sesquiterpene Lactone Formation Involving the P450 Enzyme CYP71DD6. ACS Chem Biol 13:1536-1543 (2018) PMID:29758164
